Transport systems of one family in the Transporter Classification Database (Pore-Forming Toxins (Proteins and Peptides)).

The PNC-37 (32 aas) pore-forming peptide derived from the Mdm-2 binding domain of the p53 tumor-supressor protein which is selectively cytotoxic to cancer cells. The 3-d structure is known from NMR analyses (Sookraj et al. 2010). PNC-37 binds to HDM-2 in a 1:1 stoichiometry to induce pore-formation, and the pores are lined by PNC-37 bound to HDM-2 at the membrane surface with the PNC-37 leader sequence lining the pores (Sarafraz-Yazdi et al. 2022). The interaction of the C-terminal domain of Vaccinia-Related Kinase 2A (VRK2A) with the B-cell lymphoma-extra Large (Bcl-xL) plays an anti-apoptotic role in cancer (Puja et al. 2023). P53 is a multifunctional protein implicated in the regulation of diverse cellular processes via transcription-dependent and transcription-independent mechanisms (Wang et al. 2024). Mitochondria maintain cellular function, and mitochondrial defects or impairment are primary causes of dopaminergic neuron degeneration in PD. Mitochondrial dysfunction-associated dopaminergic neuron degeneration is tightly regulated by p53 in PD pathogenesis. Neurodegenerative stress triggers p53 activation, which induces mitochondrial changes, including transmembrane permeability, reactive oxygen species production, Ca2+ overload, electron transport chain defects and other dynamic alterations, and these changes contribute to neurodegeneration and are linked closely with PD occurrence and development. P53 inhibition has been shown to attenuate mitochondrial dysfunction and protect dopaminergic neurons from degeneration under conditions of neurodegenerative stress (Wang et al. 2024).
  Example: p53 of Homo sapiens [Animals]
  Substrates: molecule
  Protein: TP53 (P04637) - Cellular tumor antigen p53 - Homo sapiens (Human) - Cytoplasm
  Structures: 1A1U, 1AIE, 1C26, 1DT7, 1GZH, 1H26, 1HS5, 1JSP, 1KZY, 1MA3, 1OLG, 1OLH, 1PES, 1PET, 1SAE, 1SAF, 1SAK, 1SAL, 1TSR, 1TUP, 1UOL, 1XQH, 1YC5, 1YCQ, 1YCR, 1YCS, 2AC0, 2ADY, 2AHI, 2ATA, 2B3G, 2BIM, 2BIN, 2BIO, 2BIP, 2BIQ, 2FEJ, 2FOJ, 2FOO, 2GS0, 2H1L, 2H2D, 2H2F, 2H4F, 2H4H, 2H4J, 2H59, 2J0Z, 2J10, 2J11, 2J1W, 2J1X, 2J1Y, 2J1Z, 2J20, 2J21, 2K8F, 2L14, 2LY4, 2MEJ, 2MWO, 2MWP, 2MZD, 2OCJ, 2PCX, 2RUK, 2VUK, 2WGX, 2X0U, 2X0V, 2X0W, 2XWR, 2YBG, 2YDR, 2Z5S, 2Z5T, 3D05, 3D06, 3D07, 3D08, 3D09, 3D0A, 3DAB, 3DAC, 3IGK, 3IGL, 3KMD, 3KZ8, 3LW1, 3OQ5, 3PDH, 3Q01, 3Q05, 3Q06, 3SAK, 3TG5, 3TS8, 3ZME, 4AGL, 4AGM, 4AGN, 4AGO, 4AGP, 4AGQ, 4BUZ, 4BV2, 4FZ3, 4HFZ, 4HJE, 4IBQ, 4IBS, 4IBT, 4IBU, 4IBV, 4IBW, 4IBY, 4IBZ, 4IJT, 4KVP, 4LO9, 4LOE, 4LOF, 4MZI, 4MZR, 4QO1, 4X34, 4ZZJ, 5A7B, 5AB9, 5ABA, 5AOI, 5AOJ, 5AOK, 5AOL, 5AOM, 5ECG, 2MWY, 2V5W, 4RP6, 4RP7, 4XR8, 5BUA, 5G4M, 5G4N, 5G4O, 5HOU, 5HP0, 5HPD, 5LAP, 5LGY, 5MCT, 5MCU, 5MCV, 5MCW, 5MF7, 5MG7, 5MHC, 5MOC, 5O1A, 5O1B, 5O1C, 5O1D, 5O1E, 5O1F, 5O1G, 5O1H, 5O1I, 5OL0, 5UN8, 5XZC, 6FF9, 6FJ5, 6GGA, 6GGB, 6GGC, 6GGD, 6GGE, 6GGF, 6R5L, 6RJZ, 6RK8, 6RKI, 6RKK, 6RKM, 6RL3, 6RL4, 6RL6, 6RM5, 6RM7, 6RWH, 6RWI, 6RWS, 6RWU, 6RX2, 6RZ3, 6S39, 6S3C, 6S40, 6S9Q, 6SHZ, 6SI0, 6SI1, 6SI2, 6SI3, 6SI4, 6SIN, 6SIO, 6SIP, 6SIQ, 6SL6, 6SLV, 6T58, 6V4F, 6V4H, 6VQO, 6VR1, 6VR5, 6VRM, 6VRN, 7BWN

The p53 protein of 363 aas
  Example: p53 protein of Xenopus laevis [Animals]
  Substrates: molecule
  Protein: tp53 (P07193) - Cellular tumor antigen p53 - Xenopus laevis (African clawed frog) - 1 TMS - Cytoplasm

The p53 protein of 371 aas.
  Example: p53 of Sarcophilus harrisii [Animals]
  Substrates: molecule
  Protein: TP53 (G3WS63) - Cellular tumor antigen p53 - Sarcophilus harrisii (Tasmanian devil) - 1 TMS - Cytoplasm

The entry described above is The Pore-forming PNC-27 Peptide of 32 aas from the p53 Tumor Suppressor Protein (PNC-27) Family (TC 1.C.110).